Organism: Acidiphilium cryptum (strain JF-5)

Member: Anhydro-N-acetylmuramic acid kinase, gene anmK (Acry_0728), UniProt A5FWG7, EC 2.7.1.170
  1,6-anhydro-N-acetyl-beta-muramate + ATP + H2O = N-acetyl-D-muramate 6-phosphate + ADP + H(+) [RHEA:24952]
  Function: Catalyzes the specific phosphorylation of 1,6-anhydro-N-acetylmuramic acid (anhMurNAc) with the simultaneous cleavage of the 1,6-anhydro ring, generating MurNAc-6-P. Is required for the utilization of anhMurNAc either imported from the medium or derived from its own cell wall murein, and thus plays a role in cell wall recycling.
  Evidence for the pathway: by sequence model

Pathway: 1,6-anhydro-N-acetylmuramate degradation (amino-sugar metabolism) in Acidiphilium cryptum (strain JF-5).
